Organism: Homo sapiens

Complexes listed under this subunit:
[this subunit] x2 [PDB; PDB:8yf0, PDB:8jli, PDB:8yf1]

Subunit: SV2A